Relations of Homo sapiens STING1 in Comparative Toxicogenomics Database, through Pathway Commons
This database curates links between chemicals and genes. Its gene-to-gene pairs are inferred by rule, often only because both genes are linked to the same chemical, so the cited papers may not show a direct effect.

STING1 has its expression controlled by INS [PMID 28628672].
STING1 is affected by (-)-demecolcine [PMID 23649840]; 3-isobutyl-1-methyl-7H-xanthine [PMID 28628672]; Arsenic [PMID 25304211]; N(alpha)-methyl-L-tryptophan [PMID 31054353]; Phytolaccoside E [PMID 36460195]; S-(1,2-dichlorovinyl)-L-cysteine [PMID 35811015]; aflatoxin B1 [PMID 20106945, 21641981, 30157460]; all-trans-retinoic acid [PMID 33167477]; aristolochic acid A [PMID 33212167]; arsenite(3-) [PMID 23974009]; benzo[a]pyrene [PMID 21839799, 21871943, 26238291, 27901495, 32234424]; cadmium dichloride [PMID 26472689]; dexamethasone [PMID 28628672]; doxorubicin [PMID 29803840]; ethyl methanesulfonate [PMID 23649840]; fonofos [PMID 22847954]; formaldehyde [PMID 23649840]; indometacin [PMID 28628672]; lipopolysaccharide [PMID 35811015]; methyl methanesulfonate [PMID 23649840]; microcystin-LR [PMID 35032610, 36435412]; nickel atom [PMID 24768652, 25583101]; paracetamol [PMID 29067470]; parathion [PMID 22847954]; silicon dioxide [PMID 25895662].
STING1 is affected by sodium arsenite [PMID 29301061]; sunitinib [PMID 31533062]; temozolomide [PMID 31758290]; terbufos [PMID 22847954]; triclosan [PMID 30510588]; valproic acid [PMID 29154799]; zinc oxide [PMID 36368621]; zoledronic acid [PMID 24714768].